Pathway: glycerol degradation via glycerol kinase pathway
Organism: Streptococcus pyogenes serotype M3 (strain SSI-1)

Class: Polyol metabolism

Sub-pathway: sn-glycerol 3-phosphate from glycerol
Step 1 of 1: Glycerol kinase, gene glpK (SPs0398), UniProt P0DA17, EC 2.7.1.30
  glycerol + ATP = sn-glycerol 3-phosphate + ADP + H(+) [RHEA:21644]
  Regulation: Activated by phosphorylation and inhibited by fructose 1,6-bisphosphate (FBP).
  Evidence for the pathway: by sequence model
